Slitrk3
Organism: Mus musculus
Protein name: SLIT and NTRK-like protein 3

Ligands in cell-cell communication lists:
Ptprd (Receptor-type tyrosine-protein phosphatase delta): listed by ConnectomeDB2025; inferred from the human pair; PMID 23345436
Ptprs (Receptor-type tyrosine-protein phosphatase S): listed by ConnectomeDB2025; inferred from the human pair; PMID 23345436